Il9: innate immunity interactions
Curated in InnateDB. Organism: Mus musculus.

- Bcl9 physically associates with Il9 promoter (physical association; Il9 DNA). chromatin immunoprecipitation array, T-helper 9 cell, spleen, PMID 24550509
- Irf4 physically associates with the Il9 promoter (physical association; Il9 DNA). chromatin immunoprecipitation assay, T-helper 9 cell, peripheral blood mononuclear cell, PMID 20674401
- Stat5b physically associates with Il9 promoter (physical association; Il9 DNA). chromatin immunoprecipitation array, T-helper 9 cell, spleen, PMID 24550509
- Stat6 physically associates with Il9 promoter (physical association; Il9 DNA). chromatin immunoprecipitation array, T-helper 9 cell, spleen, PMID 24550509